Glycolysis in Mycoplasmoides pirum (Mycoplasma pirum)

Class: Carbohydrate degradation

Sub-pathway: D-glyceraldehyde 3-phosphate from glycerone phosphate
Step 1 of 1: Triosephosphate isomerase, gene tpiA, UniProt P47721, EC 5.3.1.1
  D-glyceraldehyde 3-phosphate = dihydroxyacetone phosphate [RHEA:18585]
  Location: Cytoplasm
  Evidence for the pathway: by sequence model
